Organism: Nitratidesulfovibrio vulgaris (strain DP4) (Desulfovibrio vulgaris)

Sub-pathway: L-valine from pyruvate
Step 2 of 4: Ketol-acid reductoisomerase (NADP(+)), gene ilvC (Dvul_1690), UniProt A1VE41, EC 1.1.1.86
  (2R)-2,3-dihydroxy-3-methylbutanoate + NADP(+) = (2S)-2-acetolactate + NADPH + H(+) [RHEA:22068]
  (2R,3R)-2,3-dihydroxy-3-methylpentanoate + NADP(+) = (S)-2-ethyl-2-hydroxy-3-oxobutanoate + NADPH + H(+) [RHEA:13493]
  Cofactors: Mg(2+)
  Evidence for the pathway: by sequence model
Step 3 of 4: Dihydroxy-acid dehydratase, gene ilvD (Dvul_0024), UniProt A1V9E1, EC 4.2.1.9
  (2R)-2,3-dihydroxy-3-methylbutanoate => 3-methyl-2-oxobutanoate + H2O [RHEA:24809]
  (2R,3R)-2,3-dihydroxy-3-methylpentanoate => (S)-3-methyl-2-oxopentanoate + H2O [RHEA:27694]
  Cofactors: [2Fe-2S] cluster, Mg(2+)
  Evidence for the pathway: by sequence model

Pathway: L-valine biosynthesis (amino-acid biosynthesis) in Nitratidesulfovibrio vulgaris (strain DP4) (Desulfovibrio vulgaris).
